Text mining of the figure suggests these Mus musculus genes: Egf, ras, Pt

Caption: The interaction of the EGF and TGF-β pathways in the control of proliferation in breast cancer (see also ). In normal ECs these pathways are balanced so as to control growth, but in TECs increased secretion of TGF-β induces fibroblasts and myofibroblasts to secrete more EGF. This disrupts the proliferation-inhibition mechanism by partially blocking the TGF-β-Smad pathway and triggers proliferation.
Paper: The role of the microenvironment in tumor growth and invasion. Yangjin Kim, et al. Prog Biophys Mol Biol. ;106(2):353-379. PMC3156881, Figure 12
Pathway figure: Interaction of the EGF and TGFB pathways in the control of proliferation in breast cancer (see also )
